# mmu-miR-431-5p

Organism: Mus musculus
Source: miRTarBase
Content: experimentally tested microRNA to target interactions; genes are those of the organism named

Weak evidence from  brain, PMID 15854907 (1):
Rtl1

Weak evidence from HITS-CLIP, PMID 21258322 (36):
Smad9 Ube2j2 Zfp994 Aqp7 Pex13 Tnfsf15 Kcnk6 Ubac1 Pdxk Zbtb8a Wipf2 Zbtb2 Ednra Rinl Ccdc127 Eno2 Senp5 Tbc1d24 Gng2 Siglece Rbm11 Cst6 Sgms2 Smco1 Gfpt1
Slc35e2 Mmp25 Pafah1b2 Dhrs7b C3ar1 Lrrn4cl Ston2 Oscp1 Rfxank Utp15 Med18

Weak evidence from HITS-CLIP, PMID 23142080 (1):
- Mocs1 (molybdenum cofactor synthesis 1)

Weak evidence from HITS-CLIP, PMID 23597149 (8):
Elfn1, Lifr, Polr1b, Ppm1k, Sc5d, Timmdc1, Ttyh1, Zbtb44

Weak evidence from HITS-CLIP, PMID 25083871 (6):
- Mzt1 (mitotic spindle organizing protein 1)
- Trp53rkb (transformation related protein 53 regulating kinase B)
- Mmachc (methylmalonic aciduria cblC type, with homocystinuria)
- Fam133b (family with sequence similarity 133, member B)
- Bpnt1 (3'(2'), 5'-bisphosphate nucleotidase 1)
- Slc6a20b (solute carrier family 6 (neurotransmitter transporter), member 20B)
